Organism: Homo sapiens
Source: CellChatDB complex, pathway

Members (8):
- BOC, CDON, DHH, GAS1, HHIP, IHH, LRP2, SHH

Category: HH